HAM1 (SGD:S000003830)
Organism: Saccharomyces cerevisiae S288C
Type: Gene Ontology causal activity model

Annotated activities:
- HAM1 has GTP diphosphatase activity [direct assay: PMID 22531138]
- HAM1 has ITP diphosphatase activity [direct assay: PMID 17899088]
- HAM1 has UTP diphosphatase activity [direct assay: PMID 17899088]
- HAM1 has XTP diphosphatase activity [direct assay: PMID 22531138]
- HAM1 has dATP diphosphatase activity [direct assay: PMID 22531138]
- HAM1 has dCTP diphosphatase activity [direct assay: PMID 22531138]
- HAM1 has dGTP diphosphatase activity [direct assay: PMID 22531138]
- HAM1 has dITP diphosphatase activity [direct assay: PMID 22531138]
- HAM1 has dTTP diphosphatase activity [direct assay: PMID 22531138]
- HAM1 has dUTP diphosphatase activity [direct assay: PMID 17899088]
- HAM1 acts in pyrimidine deoxyribonucleoside triphosphate catabolic process [mutant phenotype: PMID 17899088]
- HAM1 acts in purine deoxyribonucleoside triphosphate catabolic process [direct assay: PMID 17899088]
Other statements:
- HAM1 (located in cytoplasm) [high throughput direct assay: PMID 14562095]
- HAM1 (located in nucleus) [high throughput direct assay: PMID 14562095]